EGL-9 inhibits the HIF-1 target NHR-57 from reducing RAS/MAPK signaling through a DELTA/NOTCH-induced negative feedback loop
The hypoxia-response pathway modulates RAS/MAPK–mediated cell fate decisions in Caenorhabditis elegans. Sabrina Maxeiner, et al. Life Sci Alliance. 2019 Jun;2(3):e201800255. PMC6536719, F5

(A) Model illustrating the cross-talk of the hypoxia-response, DELTA/NOTCH, and RAS/MAPK pathways at normoxia. At the onset of VI, before a distinction between 1° and 2° VPCs is made, lateral DELTA/NOTCH signaling between the proximal VPCs induces EGL-9 expression to maintain low HIF-1 and NHR-57 levels, thereby keeping the VPCs competent to respond to RAS/MAPK signaling. RAS/MAPK signaling, in turn, promotes the expression of the DELTA family NOTCH ligands. Distal VPCs lose their competence because of higher NHR-57 levels and adopt the 3° fate. Thereafter, NOTCH signaling directly induces the 2° fate and inhibits RAS/MAPK signaling in P5.p and P7.p. (B) Under hypoxia, the inhibition of HIF-1 and NHR-57 by EGL-9 is reduced because of the lack of oxygen and vulval fate acquisition is compromised. An as-of-yet unidentified factor activates NHR-57 during hypoxia independently of HIF-1.

Automatic matches of the figure's words to Caenorhabditis elegans gene names (unchecked): lin-3, let-23, egl-9, let-60, lag-2, lin-12, hif-1, mpk-1, lin-1, nhr-57
Automatic matches of the figure's words to Homo sapiens gene names (unchecked): EGF, EGFR, EGLN3
